IFNAR2: pathway-derived functional interactions
Reactome functional interaction network. Organism: Homo sapiens.

IFNAR2 acts on [activation, catalysis, inhibition, same complex, shared input] STAT2.
IFNAR2 acts on [activation, predicted] IRF9.
IFNAR2 acts on [catalysis, inhibition, same complex, shared input] IFNAR1, TYK2.
IFNAR2 acts on and is acted on by [catalysis, same complex, shared input] JAK1.
IFNAR2 acts on and is inhibited (-) by [activation, catalysis, inhibition, same complex, shared input] STAT1.
IFNAR2 is acted on by [activation, catalysis, inhibition, same complex, shared input] IFNA1, IFNA10, IFNA14, IFNA16, IFNA17, IFNA2, IFNA21, IFNA4, IFNA5, IFNA6, IFNA7, IFNA8, IFNB1.
IFNAR2 is acted on by [catalysis] PTPN1.
IFNAR2 is functionally linked, without direction, to [catalysis, inhibition] PTPN11, PTPN6.
IFNAR2 is functionally linked, without direction, to [same complex, same reaction, shared input] SOCS1, SOCS3.
IFNAR2 is functionally linked, without direction, to [same complex, shared input] JAK2, USP18.
IFNAR2 is functionally linked, without direction, to [same reaction] FOS, JUN, NFATC1, NFATC2, NFATC3.
IFNAR2 is inhibited by (-) [inhibition] RPS27A, UBA52, UBB, UBC.